Pathway figure: Baicalein and baicalin significantly influences apoptosis in colorectal cancer cells
Paper: Advances in the role of baicalin and baicalein in colon cancer: mechanisms and therapeutic potential. Lexin Li, et al. Discov Oncol. 2025 Dec;16(NA). PMC12098228, F2
Text mining of the figure suggests these Homo sapiens genes: PCNA, MMP2, MMP9, BAX, MIR151A, GADD45A, CCNB1, CCND1

Caption: Baicalein and baicalin significantly influences apoptosis in colorectal cancer cells. Baicalein induces cell cycle arrest, apoptosis, and senescence through various pathways, including inhibition of PI3K/Akt signaling, downregulation of Bcl-2, upregulation of Bax, and activation of the MAPK pathway. It also triggers apoptosis through caspase activation and morphological changes, and increases DNA damage response markers like γ-H2AX. Baicalein's cytotoxicity is enhanced by inhibiting the PI3K-AKT pathway or reducing γ-H2AX expression. In drug-resistant CRC cells, baicalein's effect is reduced due to P-glycoprotein overexpression. Additionally, baicalein downregulates c-Myc and miRNAs, and induces apoptosis through the intrinsic and extrinsic pathways, including Sp1-mediated survivin regulation
